Candidate Homo sapiens genes, from OCR of the figure and alias matching: AR, ATF6, EBP, XBP1

Caption: The influence of the Eret stress pathway components on the metabolic processes of lipids in the liver. In the red circles, pathway elements have been marked, the expression of which has been described in the literature, as altered by androgens or their disturbed metabolism. Testosterone binds to androgen receptors (AR), which dimerize and translocate to the nucleus, where they can attach to androgen response elements (AREs) and control the expression of androgen regulated genes (ORP150—oxygen-regulated protein 150, PDI—protein disulfide isomerase, Herpud—homocysteine inducible ER protein with ubiquitin like domain 1). Androgens also affect ATF6, protein kinase R-like endoplasmic reticulum kinase (PERK), inositol-requiring transmembrane kinase/endoribonuclease 1α (IRE), and X-box binding protein 1 (XBP1). Fiansteride (Fin) may be an additional element modulating ERet stress by influencing the level of androgens. Note: XBP1 is characterized by variable expression depending on the severity of symptoms in some diseases.
Paper: The Interplay between Finasteride-Induced Androgen Imbalance, Endoplasmic Reticulum Stress, Oxidative Stress, and Liver Disorders in Paternal and Filial Generation. Sylwia Rzeszotek, et al. Biomedicines. 2022 Nov;10(11):2725. PMC9687381, F2
Pathway figure: Interplay between Finasteride-Induced Androgen Imbalance, Endoplasmic Reticulum Stress, Oxidative Stress, and Liver Disorders in Paternal and Filial Generation
